SoxR regulon
Rhizobium etli CFN 42, RegPrecise 3

Biological process: Superoxide stress response
Effector: Paraquat
Regulator family: MerR
Regulator locus tag: RHE_CH03863
Regulog: SoxR - Rhizobiales
Regulator type: Transcription factor
Regulation mode: activator (repressor)
Size: 2 genes in 2 operons
Method: comparative genomics reconstruction; positions are relative to the first gene's start codon

Regulated operons:
Operon soxR
  Site: ACCTCAACTAATATTGAGGT at -29 (score 6)
  soxR (RHE_CH03863): Redox-sensitive transcriptional activator, MerR family
Operon PF03992
  Site: ACCTCAACCATAGTTGAGGA at -60 (score 6)
  PF03992 (RHE_CH02961): Monooxygenase
